# O-antigen biosynthesis locus of Escherichia coli (PUL0059)

Experimentally studied polysaccharide utilization locus (dbCAN-PUL).
Substrate: O-antigen
Direction: biosynthesis
Organism: Escherichia coli
Genome: GU299792, 104-15235
Loci: rmlB-rmlD-rmlA-fdtC-fdtB-wzx-wegP-rmlC-wzy-wegQ-wegR
Evidence: NMR, sequence homology analysis
PMID: 29787897
CAZyme families: GT2
Paper: Structural and genetic relatedness of the O-antigens of Escherichia coli O50 and O2. 29787897, Carbohydr Res. 2018 Jul 15;464:8-11. doi: 10.1016/j.carres.2018.05.001. Epub 2018 May 7.

An O-specific polysaccharide (O-antigen) was isolated by mild acid degradation of the lipopolysaccharide of Escherichia coli O50 followed by gel chromatography on Sephadex G-50. The following structure of the tetrasaccharide repeat was established by sugar analysis and 1D and 2D (1)H and (13)C NMR spectroscopy: -->3)-alpha-l-Rhap-(1 --> 2)-alpha-l-Rhap-(1 --> 3)-beta-l-Rhap-(1 --> 4)-beta-d-GlcpNAc-(1--> The linear O50 polysaccharide has the same structure as the main chain of the branched O polysaccharide of E. coli O2 studied earlier [Jansson et al., Carbohydr. Res. 161 (1987) 273-279], which differs in the presence of a side-chain alpha-d-Fucp3NAc residue. In spite of the difference between the O-polysaccharides, the corresponding genes in the O2- and O50-antigen gene cluster are 99-100% identical. The genetic basis for the lack of d-Fucp3NAc from the O50 polysaccharide is evidently a point mutation in the aminotransferase gene fdtB of the d-Fucp3NAc synthesis pathway resulting in a single amino acid change from histidine in O2 to arginine in O50.

Genes in order:

rmlB, 105-1190 (+)
rmlD, 1190-2089 (+)
rmlA, 2148-3023 (+)
fdtA, 3038-3451 (+)
fdtC, 3510-3905 (+)
fdtB, 3898-5004 (+)
wzx, 5004-6266 (+): transporter, TC 2.A.66.2.3
wekP, 6361-7332 (+)
rmlC, 7353-7910 (+)
wzy, 7980-8942 (+)
wekQ, 8935-9822 (+): CAZyme, GT2 + GT2_Glycos_transf_2
wekR, 9853-10929 (+)
wekS, 13682-15235 (+)